EC 1.8.4, With a disulfide as acceptor (SABIO-RK enzyme)
Class: Oxidoreductases > Acting on a sulfur group of donors > With a disulfide as acceptor

Reactions measured:
- 2 Reduced glutathione <-> Oxidized glutathione
- 2 Reduced glutathione + Hydroxyethyl disulfide <-> Oxidized glutathione + 2 2-Mercaptoethanol